KEMPEMA_SA-JA-ET-DEFENSE-SLWF_DN
Arabidopsis thaliana, PlantGSEA

Down-expression of SA-, JA-, and ET-defense and -biosynthesis pathway genes in response to SLWF second- and third-instar feeding (Table 2 PubmedID:17189325)

Collection: Literature

Genes (11):
NIMIN-3, FAD7, CEV1, CTR1, JMT, PDF1.2, FAD2, SSI2, AOC1, FAD3, VSP1
